Pathway: L-arginine biosynthesis
Organism: Stenotrophomonas maltophilia (strain R551-3)

Class: Amino-acid biosynthesis

Sub-pathway: L-arginine from L-ornithine and carbamoyl phosphate
Step 3 of 3: Argininosuccinate lyase, gene argH (Smal_2723), UniProt B4SQ92, EC 4.3.2.1
  2-(N(omega)-L-arginino)succinate = fumarate + L-arginine [RHEA:24020]
  Location: Cytoplasm
  Evidence for the pathway: by sequence model

Sub-pathway: N(2)-acetyl-L-ornithine from L-glutamate
Step 3 of 4: N-acetyl-gamma-glutamyl-phosphate reductase, gene argC (Smal_2724), UniProt B4SQ93, EC 1.2.1.38
  N-acetyl-L-glutamate 5-semialdehyde + phosphate + NADP(+) = N-acetyl-L-glutamyl 5-phosphate + NADPH + H(+) [RHEA:21588]
  Location: Cytoplasm
  Function: Catalyzes the NADPH-dependent reduction of N-acetyl-5-glutamyl phosphate to yield N-acetyl-L-glutamate 5-semialdehyde.
  Evidence for the pathway: by sequence model
